# TPP regulon

Organism: Chloroflexus aggregans DSM 9485
Source: RegPrecise 3
Regulator type: RNA regulatory element
Size: 7 genes in 2 operons
Method: comparative genomics reconstruction; positions are relative to the first gene's start codon

Regulated operons:
Operon COG0011-thiX-thiY-thiZ
  Element: TATGTAGCGAGGGGT... at -184 (score 70.2)
  COG0011 (Cagg_3115): Cytoplasmic thiamin-binding component of thiamin ABC transporter, COG0011 family
  thiX (Cagg_3116): Hydroxymethylpyrimidine ABC transporter, transmembrane component
  thiY (Cagg_3117): Hydroxymethylpyrimidine ABC transporter, substrate-binding component
  thiZ (Cagg_3118): Hydroxymethylpyrimidine ABC transporter, ATPase component
Operon thiM-thiE-thiD
  Element: ATAGATGCCAGGGGA... at -227 (score 64.8)
  thiM (Cagg_3165): Hydroxyethylthiazole kinase (EC 2.7.1.50)
  thiE (Cagg_3166): Thiamin-phosphate pyrophosphorylase (EC 2.5.1.3)
  thiD (Cagg_3167): Phosphomethylpyrimidine kinase (EC 2.7.4.7)

Biological process: Thiamine biosynthesis
Effector: Thiamine pyrophosphate
Regulator family: RF00059
Regulog: TPP - Chloroflexia
